Kdo transfer to lipid IVA (E. coli)

Organism: Escherichia coli K-12 MG1655
Source: EcoCyc 27.1

Reaction steps:
1. CMP-3-deoxy-β-D-manno-octulosonate + lipid IVA => H+ + α-Kdo-(2→6)-lipid IVA + CMP (EC 2.4.99.12; KDOTRANS-RXN)
   enzyme: 3-deoxy-D-manno-octulosonic acid transferase, encoded by waaA (b3633); inhibited by polymyxin B1, α-D-Kdo-(2→4)-α-D-Kdo-(2→6)-lipid A, α-Kdo-(2->4)-α-Kdo-(2->6)-lipid IVA, synthetic E. coli lipid A, lipid IVB, lipid A disaccharide, R. sphaeroides lipid A; evidence: experimental
2. α-Kdo-(2→6)-lipid IVA + CMP-3-deoxy-β-D-manno-octulosonate => H+ + α-Kdo-(2->4)-α-Kdo-(2->6)-lipid IVA + CMP (EC 2.4.99.13; KDOTRANS2-RXN)
   enzyme: KDO transferase, encoded by waaA (b3633); inhibited by tetraacyldisaccharide 4-phosphate, α-D-Kdo-(2→4)-α-D-Kdo-(2→6)-lipid A, lipid A disaccharide, R. sphaeroides lipid A, lipid IVB, polymyxin B1, α-Kdo-(2->4)-α-Kdo-(2->6)-lipid IVA, synthetic E. coli lipid A; Km CMP-3-deoxy-β-D-manno-octulosonate 88 µM, α-Kdo-(2→6)-lipid IVA 52 µM; evidence: experimental, PMID 1577828, 2651435

Genes (1): waaA

Identifier: KDOSYN-PWY
Pathway class: Kdo Transfer to Lipid IVA
Part of: superpathway of Kdo2-lipid A biosynthesis; superpathway of (Kdo)2-lipid A biosynthesis
Linked pathways: α-Kdo-(2->4)-α-Kdo-(2->6)-lipid IVA -> (Kdo)2-lipid A biosynthesis (E. coli); lipid IVA -> lipid IVA biosynthesis (E. coli); lipid A disaccharide -> lipid IVA biosynthesis (E. coli); CMP-3-deoxy-β-D-manno-octulosonate -> CMP-3-deoxy-D-manno-octulosonate biosynthesis
Evidence: experimental

Summary:
KDO, 3-deoxy-D-manno-octulosonate, is a component of lipopolysaccharide. KDO is added to the lipid A precursor, lipid IVA, in two sequential steps resulting in two distinct KDO residues per lipid IVA. Further acylation reactions are needed to produce the final KDO2-Lipid A moiety.

Lipopolysaccharide (LPS), a major outer membrane component, is composed of three domains: Lipid A; the core, which is an oligosaccharide consisting of an inner and outer region; and a distal repeating unit known as O-antigen. Strains of E. coli K-12 normally do not make O-antigen, unless a mutation in the O-antigen operon is corrected [PMID 7517391]. Lipid A is a β-1,6-linked glucosamine disaccharide. Attached to this is the inner core containing at least two 3-deoxy-D-manno-octulosonate units followed by two units of heptose. The outer core region and the O-antigen are attached to one of the heptose units.
